EC 3.1.21.4: type II site-specific deoxyribonuclease (BRENDA) (part 3 of 5)
Reaction: endonucleolytic cleavage of DNA to give specific double-stranded fragments with terminal 5'-phosphates

Prangishvili, D.A.; Vashakidze, R.P.; Chelidze, M.G.; Gabriadze I.Y. A restriction endonuclease SuaI from the thermoacidophilic archaebacterium Sulfolobus acidocaldarius. (1985), FEBS Lett., 192, 57-60.
Organisms: Sulfolobus acidocaldarius
Protein: isoform SuaI, isoschizomer of BspRI
Substrates and products: DNA + H2O -> ? (recognition site is GGCC, enzyme does not cut Sulfolobus acidocaldarius DNA, as the recognition site in this DNA contains modified nucleotides); the enzyme does not cut Sulfolobus acidocaldarius DNA, as the recognition sequence GGCC in this DNA contains modified nucleotides; pBR322DNA + H2O -> pBR322 DNA fragments (the tetranucleotide GGCC can be cleaved by SuaI either symmetrically or nonsymmetrically, thus producing termini with a single-stranded end)
Metals and ions: K+ (10-30 mM required for maximal activity); Mg2+ (required, optimal concentration: 5 mM)
Inhibitors (-): K+ (above 100 mM, significant inhibition)
Localisation: soluble
pH optimum: 7.5-8
Temperature optimum: 60-70 °C
Temperature range: 40-70 °C (at 40°C the activity is about 5times lower than at 60-70°C)
Thermal stability: 80 °C (30 min, 50% loss of activity)
Names used: SuaI; type II restriction endonuclease

Fomenkov, A.I.; Kramarov, V.M.; Andreev, L.V.; Mochalov, V.V.; Smolyaninov, V.V.; Matvienko, N.I. Isolation and properties of a new site-specific endonuclease Bme142I from Bacillus megaterium 142 (1988), Nucleic Acids Res., 16, 10399.
Organisms: Priestia megaterium, Priestia megaterium 142
Substrates and products: dsDNA + H2O -> ? (recognition sequence is 5-GCGC-3/3-CGCG-5, enzyme cleaves in the middle of the tetranucleotide sequence; product: blunt end fragments) [Priestia megaterium, Priestia megaterium 142]
Storage: -20°C, phosphate buffer, pH 7.0, 0.1 mM EDTA, 2 mM dithiothreitol, 50% glycerol, stable [Priestia megaterium]
Names used: site-specific endonuclease BME142I [Priestia megaterium]

Meramveliotaki, C.; Kotsifaki, D.; Androulaki, M.; Hountas, A.; Eliopoulos, E.; Kokkinidis, M. Purification, crystallization, X-ray diffraction analysis and phasing of an engineered single-chain PvuII restriction endonuclease (2007), Acta Crystallogr. Sect. F, 63, 836-838.
Organisms: Proteus vulgaris
Protein: isoform PvuII
Variants: conversion of enzyme from its wild-type homodimeric form into the enzymatically active single-chain variant scPvuII by tandemly joining the two subunits through the peptide linker Gly-Ser-Gly-Gly, crystallization data
Crystal structure: single-chain variant scPvuII constructed by tandemly joining the two subunits through the peptide linker Gly-Ser-Gly-Gly. Resolution of 2.35 A, space group P42
Cloning: expression in Escherichia coli

Takahashi, S.; Matsuno, H.; Furusawa, H.; Okahata, Y. Kinetic analyses of divalent cation-dependent EcoRV digestions on a DNA-immobilized quartz crystal microbalance (2007), Anal. Biochem., 361, 210-217.
Organisms: Escherichia coli
Protein: isoform EcoRV
Metals and ions: Ca2+ (site-specific binding of enzyme to DNA in presence of Ca2+, without the catalytic cleavage. Binding kinetic parameters in presence of Ca2+ are consistent with those in presence of Mg2+); Mg2+ (site-specific binding of enzyme to DNA in presence of Mg2+, and site-specific cleavage reaction. Binding kinetic parameters in presence of Ca2+ are consistent with those in presence of Mg2+)
KM: determination of kinetic parameters for two-step DNA cleavage reactions by the enzyme using a DNA-immobilized 27 Mhz quartz crystal microbalance

Hicks, M.R.; Rodger, A.; Thomas, C.M.; Batt, S.M.; Dafforn, T.R. Restriction enzyme kinetics monitored by UV linear dichroism (2006), Biochemistry, 45, 8912-8917.
Organisms: Bergeriella denitrificans, Escherichia coli, Klebsiella pneumoniae, Neisseria lactamica, Nocardia otitidiscaviarum, Xanthomonas campestris pv. badrii
Protein: isoform NdeI [Bergeriella denitrificans]; isoform EcoRI [Escherichia coli]; isoform KpnI [Klebsiella pneumoniae]; isoform NotI [Neisseria lactamica]; isoform NruI [Nocardia otitidiscaviarum]; isoform XbaI [Xanthomonas campestris pv. badrii]
Application: analysis (method for following the digestion of DNA by restriction endonucleases in real time without the use of any extrinsic dyes or labels via linear dichroism spectroscopy) [Escherichia coli, Klebsiella pneumoniae, Xanthomonas campestris pv. badrii, Bergeriella denitrificans, Neisseria lactamica, Nocardia otitidiscaviarum]

Soellner, S.; Berkner, S.; Lipps, G. Characterisation of the novel restriction endonuclease SuiI from Sulfolobus islandicus (2006), Extremophiles, 10, 629-634.
Organisms: Sulfolobus islandicus, Sulfolobus islandicus REN2H1
Protein: isoform SuiI [Sulfolobus islandicus, Sulfolobus islandicus REN2H1]
Substrates and products: DNA + H2O -> ? (enzyme cuts DNA at the recognition site GcwGC, cleavage occurs after the first guanosine base) [Sulfolobus islandicus, Sulfolobus islandicus REN2H1]
Inhibitors (-): ammonium sulfate [Sulfolobus islandicus]; cleavage is inhibitied by 5-methyl-cytosine methylation [Sulfolobus islandicus]; sodium chloride [Sulfolobus islandicus]
Specific activity: 4.1 µmol/min/mg (pH 7.0, 65°C) [Sulfolobus islandicus]
Molecular weight: 40000 Da (gel filtration) [Sulfolobus islandicus]
pH optimum: 8 [Sulfolobus islandicus]
Temperature optimum: 70 °C [Sulfolobus islandicus]
Temperature range: 65-75 °C [Sulfolobus islandicus]
Names used: SuiI [Sulfolobus islandicus]

Tamulaitis, G.; Mucke, M.; Siksnys, V. Biochemical and mutational analysis of EcoRII functional domains reveals evolutionary links between restriction enzymes (2006), FEBS Lett., 580, 1665-1671.
Organisms: Escherichia coli
Protein: isoform EcoRII
Substrates and products: DNA + H2O -> ? (product: the isolated C-terminal domain dimer has an interface that binds a single cognate DNA molecule whereas the N-terminal domain is a monomer that also binds a single copy of cognate DNA)
Variants: D299A (no catalytic activity, mutant like wild-type remains in dimeric form); D329A (less than 0.01% residual activity, mutant like wild-type remains in dimeric form); E271A (no catalytic activity, mutant like wild-type remains in dimeric form); E337A (less than 0.01% residual activity, mutant like wild-type remains in dimeric form); K324A (no catalytic activity, mutant like wild-type remains in dimeric form); K328A (less than 0.01% residual activity, mutant like wild-type remains in dimeric form); R330A (no catalytic activity, mutant like wild-type remains in dimeric form)
Subunits: dimer (2 * 26000, calculated); the isolated C-terminal domain dimer has an interface that binds a single cognate DNA molecule whereas the N-terminal domain is a monomer that also binds a single copy of cognate DNA
Molecular weight: 26000 Da (2 * 26000, calculated); 54000-57000 Da (gel-filtration, wild-type and mutants)

Senejani, A.G.; Gogarten, J.P. Structural stability and endonuclease activity of a PI-SceI GFP-fusion protein (2007), Int. J. Biol. Sci., 3, 205-211.
Organisms: Saccharomyces cerevisiae
Protein: isoform SceI
Metals and ions: Mg2+ (required for wild-type activity); Mn2+ (required for activity of mutant which carries an insertion of the Green Fluorescence Protein into a loop which is located between the endonuclease and splicing domains of the Sce VMA1 intein)
Variants: enzyme is an endonuclease encoded as a protein insert or intein within the yeast V-ATPase catalytic subunit encoding gene vma1. Insertion of the Green Fluorescence Protein into a loop which is located between the endonuclease and splicing domains of the Sce VMA1 intein. The GFP is functional and the additional GFP domain does not prevent intein excision and endonuclease activity. Contrary to wild-type, mutant requires the presence of Mn2+ and not Mg2+ ions for activity
Cloning: expression in Escheichia coli, induction at 15°C results in accumulation in the cytoplasm, induction at 20-37°C results in formation of inclusion bodies

Doyon, J.B.; Pattanayak, V.; Meyer, C.B.; Liu, D.R. Directed evolution and substrate specificity profile of homing endonuclease I-SceI (2006), J. Am. Chem. Soc., 128, 2477-2484.
Organisms: Saccharomyces cerevisiae
Protein: isoform Sce-I
Variants: evolvement of mutant enzymes with altered DNA cleavage specificities by application of an in vivo positive and negative selection system that applies evolutionary pressure either to favor the cleavage of a desired target sequence or to disfavor the cleavage of a nontarget sequence
Application: biotechnology (evolvement of mutant enzymes with altered DNA cleavage specificities by application of an in vivo positive and negative selection system that applies evolutionary pressure either to favor the cleavage of a desired target sequence or to disfavor the cleavage of a nontarget sequence)

Bist, P.; Madhusoodanan, U.K.; Rao, D.N. A mutation in the Mod subunit of EcoP15I restriction enzyme converts the DNA methyltransferase to a site-specific endonuclease (2007), J. Biol. Chem., 282, 3520-3530.
Organisms: Escherichia coli
Protein: mutant of isoform M.EcoP15I
Variants: M357P (mutation converts DNA methyltransferase to a type II endonuclease with 5'-CAGCAG-3' restriction site that cleaves only supercoiled DNA but does not act on nicked or linearized DNA)

Jakubauskas, A.; Giedriene, J.; Bujnicki, J.M.; Janulaitis, A. Identification of a single HNH active site in type IIS restriction endonuclease Eco31I (2007), J. Mol. Biol., 370, 157-169.
Organisms: Escherichia coli
Protein: isoform Eco31I
Reaction and mechanism: endonucleolytic cleavage of DNA to give specific double-stranded fragments with terminal 5'-phosphates (residues D311 and N334 coordinate the cofactor. H312 acts as a general base actiating a water molecule for the nucleophilic attack. K337 together with R340 and D345 are located close to the active center and are essential for correct folding of cataloytic motif, while D345, R264 and D273 may be directly involved in DNA binding)
Substrates and products: DNA + H2O -> ? (DNA recognition site is GTCTC)
Names used: Eco31I

Chan, S.H.; Bao, Y.; Ciszak, E.; Laget, S.; Xu, S.Y. Catalytic domain of restriction endonuclease BmrI as a cleavage module for engineering endonucleases with novel substrate specificities (2007), Nucleic Acids Res., 35, 6238-6248.
Organisms: Priestia megaterium
Protein: isoform BmrI
Variants: construction of a chimeric endonucelase consisiting of the DNA cleavage domain of isoform BmrI and controller protein C.BclI of the BclI restriction-modification system. The chimeric protein cleaves DNA at specific site in the vicinity of the recognition sequence of C.BclI and requires only half of the C-box sequence for specific cleavage
Names used: BmrI

Jurenaite-Urbanaviciene, S.; Serksnaite, J.; Kriukiene, E.; Giedriene, J.; Venclovas, C.; Lubys, A. Generation of DNA cleavage specificities of type II restriction endonucleases by reassortment of target recognition domains (2007), Proc. Natl. Acad. Sci. USA, 104, 10358-10363.
Organisms: Acinetobacter lwoffii, Acinetobacter lwoffii Ks 4-8, Pseudomonas putida, Thermus scotoductus
Protein: isoform AloI [Acinetobacter lwoffii, Acinetobacter lwoffii Ks 4-8]; isoform PpiI [Pseudomonas putida]; isoform TstI [Thermus scotoductus]
Variants: generation of cleavage specificities of restriction endonucleases by swapping putative target recognition domains between the type IIB enzymes AloI, PpiI from Pseudomonas putida, and TstI from Thermus scotoductus. Individual target recognition domains recognize distinct parts of the bipartite DNA targets of these enzymes and are interchangeable. Engineering of a functional type IIB restriction endonuclease having previously undescribed DNA specificity and application in generation of type II enzymes with predetermined specificity [Pseudomonas putida, Thermus scotoductus, Acinetobacter lwoffii]
Application: biotechnology (generation of cleavage specificities of restriction endonucleases by swapping putative target recognition domains between the type IIB enzymes AloI, PpiI from Pseudomonas putida, and TstI from Thermus scotoductus. Individual target recognition domains recognize distinct parts of the bipartite DNA targets of these enzymes and are interchangeable. Engineering of a functional type IIB restriction endonuclease having previously undescribed DNA specificity and application in generation of type II enzymes with predetermined specificity) [Pseudomonas putida, Thermus scotoductus, Acinetobacter lwoffii]
Names used: AloI [Acinetobacter lwoffii]; PPII [Pseudomonas putida]; TstI [Thermus scotoductus]

Yu, F.; Song, J.; Xu, C.; Ding, Y.; Hu, X.; He, J.; Zhang, Z. Crystallization and preliminary X-ray analysis of Sau3AI C-terminal 232-419 amino acids fragment (2006), Protein Pept. Lett., 13, 627-628.
Organisms: Staphylococcus aureus
Protein: isoform Sau3AI
Crystal structure: C-terminal 232-419 amino acids fragment, space group P212121, resolution 2.8 A, one molecule per asymmetric unit
Cloning: expression in Escherichia coli

Xu, C.; Song, J.; Ding, Y.; Yu, F.; Sun, L.; Tang, L.; Hu, X.; Zhang, Z.; He, J. Crystallization and preliminary X-ray analysis of Sau3AI/E64A mutant protein (2007), Protein Pept. Lett., 14, 505-506.
Organisms: Staphylococcus aureus
Protein: isoform Sau3AI
Variants: E64A (monomer crystallizes in space group C2221, two molecules per asymmetric unit)
Subunits: dimer (and monomer, crystallization data); monomer (and dimer, crystallization data)
Cloning: expression in Escherichia coli

Cymerman, I.A.; Obarska, A.; Skowronek, K.J.; Lubys, A.; Bujnicki, J.M. Identification of a new subfamily of HNH nucleases and experimental characterization of a representative member, HphI restriction endonuclease (2006), Proteins, 65, 867-876.
Organisms: Haemophilus parahaemolyticus
Protein: isoform HphI
Reaction and mechanism: endonucleolytic cleavage of DNA to give specific double-stranded fragments with terminal 5'-phosphates (residue H291 is the direct catalytic residue, N308 is important for the structural integrity of the betabetaalpha motif, while D317 and D321 are involved in metal ion binding)
Variants: D317A (84% of DNA binding compared to wild-type); D321A (119% of DNA binding compared to wild-type); D328A (76% of DNA binding compared to wild-type); D329A (123% of DNA binding compared to wild-type); H291A (96% of DNA binding compared to wild-type); H368A (129% of DNA binding compared to wild-type); N308A (104% of DNA binding compared to wild-type)
Crystal structure: three-dimensional model of the enzyme's catalytic domain

Jakubauskas, A.; Sasnauskas, G.; Giedriene, J.; Janulaitis, A. Domain organization and functional analysis of type IIS restriction endonuclease Eco31I (2008), Biochemistry, 47, 8546-8556.
Organisms: Escherichia coli
Protein: eco31IR (Q8RNY7)
Substrates and products: DNA + H2O -> double-stranded DNA fragments with terminal 5'-phosphates
Molecular weight: 62000 Da (gel filtration); 67000 Da (calculated molecular mass of Eco31I)
Cloning: expressed in Escherichia coli strains ER2267 and HMS174
Purification: ammonium sulfate fractionation, phosphocellulose P-11 column chromatography, heparin-Sepharose column chromatography, AH-Sepharose column chromatography, and Blue-Sepharose column chromatography
Names used: Eco31I; type II REase; type IIS restriction endonuclease

Hong, S.P.; Ji, S.I.; Rhee, H.; Shin, S.K.; Hwang, S.Y.; Lee, S.H.; Lee, S.D.; Oh, H.B.; Yoo, W.; Kim, S.O. A simple and accurate SNP scoring strategy based on typeIIS restriction endonuclease cleavage and matrix-assisted laser desorption/ionization mass spectrometry (2008), BMC Genomics, 9, 276.
Organisms: Geobacillus stearothermophilus, Geobacillus stearothermophilus F5, Planomicrobium okeanokoites
Substrates and products: DNA + H2O -> double-stranded DNA fragments with terminal 5'-phosphates (BstF5I cleaves DNA 2 bases 3' to the recognition site on one strand and immediately 3' to the recognition site on the opposite strand, leaving a two base overhang) [Geobacillus stearothermophilus, Geobacillus stearothermophilus F5]; DNA + H2O -> double-stranded DNA fragments with terminal 5'-phosphates (the FokI enzyme cleaves DNA 9 bases 3' to the recognition site on one strand and 13 bases from the recognition site on the other strand, leaving a four base overhang protruding 5' end) [Planomicrobium okeanokoites]
Names used: BstF5I [Geobacillus stearothermophilus]; FokI [Planomicrobium okeanokoites]; typeIIS restriction endonuclease [Geobacillus stearothermophilus, Planomicrobium okeanokoites]

Kaminska, K.H.; Kawai, M.; Boniecki, M.; Kobayashi, I.; Bujnicki, J.M. Type II restriction endonuclease R.Hpy188I belongs to the GIY-YIG nuclease superfamily, but exhibits an unusual active site (2008), BMC Struct. Biol., 8, 48.
Organisms: Helicobacter pylori, Helicobacter pylori J188
Substrates and products: DNA + H2O -> double-stranded DNA fragments with terminal 5'-phosphates (R.Hpy188I recognizes the sequence TCNGA and cleaves between nucleotides N and G to generate a one-base 3' overhang) [Helicobacter pylori, Helicobacter pylori J188]
Names used: Hpy188I [Helicobacter pylori]; HpyF17I [Helicobacter pylori]; type II REase [Helicobacter pylori]; type II restriction endonuclease [Helicobacter pylori]

Ohno, S.; Handa, N.; Watanabe-Matsui, M.; Takahashi, N.; Kobayashi, I. Maintenance forced by a restriction-modification system can be modulated by a region in its modification enzyme not essential for methyltransferase activity (2008), J. Bacteriol., 190, 2039-2049.
Organisms: Escherichia coli, Escherichia coli BNH2586
Protein: ecoRIIR (P14633) [Escherichia coli, Escherichia coli BNH2586]
Substrates and products: DNA + H2O -> double-stranded DNA fragments with terminal 5'-phosphates [Escherichia coli, Escherichia coli BNH2586]
Variants: L80P (the mutant enzyme shows decreased DNA methyltransferase activity at a higher temperature in vivo and in vitro than the wild type enzyme, the activity of the L80P mutant is completely lost at a high temperature) [Escherichia coli]
Thermal stability: 30-42 °C (the extract from cells expressing the wild type EcoRII shows the activity both at 30°C and 37°C, the extract from cells expressing the L80P mutant form shows activity at 30°C but not at 37°C, the L80P mutant protein is significantly unstable at 42°C compared with the wild type protein) [Escherichia coli]
Cloning: expressed in Escherichia coli strain BNH670 [Escherichia coli]
Names used: EcoRII [Escherichia coli]

Takahashi, S.; Matsuno, H.; Furusawa, H.; Okahata, Y. Direct monitoring of allosteric recognition of type IIE restriction endonuclease EcoRII (2008), J. Biol. Chem., 283, 15023-15030.
Organisms: Escherichia coli
Substrates and products: DNA + H2O -> double-stranded DNA fragments with terminal 5'-phosphates (EcoRII recognizes two units of recognition sequences (5'-CCWGG-3') included in one DNA chain (cis-binding) or in two DNA chains one by one (trans-binding), and cleaves either site); no activity is observed using 1-site DNA as substrate
Metals and ions: Ca2+ (in the presence of Ca2+ ions, EcoRII binds to the target DNA but does not cleave the DNA strand); Mg2+ (required)
kcat: 0.018 s-1 for DNA (wild type enzyme with 2-site DNA)
Variants: K263A (inactive mutant with truncated EcoRII N-domain); R330A (inactive mutant with truncated EcoRII C-domain)
Subunits: homodimer
Cloning: expressed in Escherichia coli strain JM109
Purification: HiTrap heparin column chromatography
Names used: EcoRII; type IIE restriction endonuclease

Kotera, I.; Nagai, T. A high-throughput and single-tube recombination of crude PCR products using a DNA polymerase inhibitor and type IIS restriction enzyme (2008), J. Biotechnol., 137, 1-7.
Organisms: Streptococcus pneumoniae, Streptococcus pneumoniae G41
Substrates and products: DNA + H2O -> double-stranded DNA fragments with terminal 5'-phosphates [Streptococcus pneumoniae, Streptococcus pneumoniae G41]
Cloning: expressed in Escherichia coli JM109 DE3 cells [Streptococcus pneumoniae]
Names used: DpnI [Streptococcus pneumoniae]; type IIS restriction enzyme [Streptococcus pneumoniae]

Kachalova, G.S.; Rogulin, E.A.; Yunusova, A.K.; Artyukh, R.I.; Perevyazova, T.A.; Matvienko, N.I.; Zheleznaya, L.A.; Bartunik, H.D. Structural analysis of the heterodimeric type IIS restriction endonuclease R.BspD6I acting as a complex between a monomeric site-specific nickase and a catalytic subunit (2008), J. Mol. Biol., 384, 489-502.
Organisms: Bacillus sp. (in: Bacteria), Bacillus sp. (in: Bacteria) D6
Substrates and products: DNA + H2O -> double-stranded DNA fragments with terminal 5'-phosphates (BspD6I cleaves both DNA strands within the recognition sequence) [Bacillus sp. (in: Bacteria), Bacillus sp. (in: Bacteria) D6]
Subunits: heterodimer (1 * 70800 + 1 * ?, X-ray crystallography) [Bacillus sp. (in: Bacteria)]
Molecular weight: 70800 Da (1 * 70800 + 1 * ?, X-ray crystallography) [Bacillus sp. (in: Bacteria)]
Crystal structure: small and large subunit of Bsp6I [Bacillus sp. (in: Bacteria)]
Cloning: expressed in Escherichia coli [Bacillus sp. (in: Bacteria)]
Names used: BspD6I [Bacillus sp. (in: Bacteria)]; Nt.BspD6I (large subunit of Bsp6DI) [Bacillus sp. (in: Bacteria)]; ss.BspD6I (small subunit of Bsp6DI) [Bacillus sp. (in: Bacteria)]; type II REase [Bacillus sp. (in: Bacteria)]; type IIS restriction endonuclease [Bacillus sp. (in: Bacteria)]

Orlowski, J.; Bujnicki, J.M. Structural and evolutionary classification of type II restriction enzymes based on theoretical and experimental analyses (2008), Nucleic Acids Res., 36, 3552-3569.
Organisms: Caryophanon latum, Corynebacterium striatum, Corynebacterium striatum M82B, Methylococcus capsulatus, Pyrococcus horikoshii, Staphylococcus hominis, Sulfolobus acidocaldarius, Thermus aquaticus, Cereibacter sphaeroides, Citrobacter freundii, Geobacillus stearothermophilus, Haemophilus influenzae, Haemophilus parahaemolyticus, Helicobacter pylori, Herpetosiphon aurantiacus, Lactococcus lactis, Methanocaldococcus jannaschii, Micrococcus sp., Micrococcus sp. NEB 446, Moraxella sp., Moraxella sp. A1, Neisseria meningitidis, Nostoc sp., Serratia marcescens, Sphaerotilus natans, Sporosarcina sp., Staphylococcus aureus, Streptomyces achromogenes, Thalassobius gelatinovorus, Thermus filiformis, Trichormus variabilis, Xanthomonas vasicola
Protein: Q6SA27 [Cereibacter sphaeroides]; cfrBIR (Q04852) [Citrobacter freundii]; Q8L3A5 [Geobacillus stearothermophilus]; hinfIR (P20588) [Haemophilus influenzae]; hhaIIR (P00643) [Haemophilus parahaemolyticus]; Q9ZLF0, Q9ZN14 [Helicobacter pylori]; hgiEIR (P25260) [Herpetosiphon aurantiacus]; Q93K18 (subspecies Lactococcus lactis cremoris) [Lactococcus lactis]; mjaIVR (Q58723), mjaVR (Q58895) [Methanocaldococcus jannaschii]; Q2I0D9 [Micrococcus sp., Micrococcus sp. NEB 446]; Q6S4U8 [Moraxella sp., Moraxella sp. A1]; nmeDIRP (Q9RLM3) (serogroup C) [Neisseria meningitidis]; nspVR (P35677) (strain PCC 7524) [Nostoc sp.]; smaIR (P14229) [Serratia marcescens]; Q6SA25 [Sphaerotilus natans]; Q194N8 [Sporosarcina sp.]; sau96IR (P23736) [Staphylococcus aureus]; sacIR (O31074) [Streptomyces achromogenes]; ageIR (Q9KHV6) [Thalassobius gelatinovorus]; Q9F8S3 [Thermus filiformis]; strain ATCC 27892 [Trichormus variabilis]; Q9KVZ7 [Xanthomonas vasicola]
Substrates and products: DNA + H2O -> double-stranded DNA fragments with terminal 5'-phosphates [Thermus aquaticus, Sulfolobus acidocaldarius, Helicobacter pylori, Methylococcus capsulatus, Trichormus variabilis, Pyrococcus horikoshii, Caryophanon latum, Staphylococcus hominis, Corynebacterium striatum, Herpetosiphon aurantiacus, Xanthomonas vasicola, Staphylococcus aureus, Nostoc sp., Micrococcus sp., Sphaerotilus natans, Methanocaldococcus jannaschii, Haemophilus parahaemolyticus, Thermus filiformis, Sporosarcina sp., Geobacillus stearothermophilus, Neisseria meningitidis, Cereibacter sphaeroides, Serratia marcescens, Lactococcus lactis, Thalassobius gelatinovorus, Streptomyces achromogenes, Moraxella sp., Citrobacter freundii, Haemophilus influenzae, Corynebacterium striatum M82B, Moraxella sp. A1, Micrococcus sp. NEB 446]
Metals and ions: Mg2+ (required for activity) [Thermus aquaticus, Sulfolobus acidocaldarius, Helicobacter pylori, Methylococcus capsulatus, Trichormus variabilis, Pyrococcus horikoshii, Caryophanon latum, Staphylococcus hominis, Corynebacterium striatum, Herpetosiphon aurantiacus, Xanthomonas vasicola, Staphylococcus aureus, Nostoc sp., Micrococcus sp., Sphaerotilus natans, Methanocaldococcus jannaschii, Haemophilus parahaemolyticus, Thermus filiformis, Sporosarcina sp., Geobacillus stearothermophilus, Neisseria meningitidis, Cereibacter sphaeroides, Serratia marcescens, Lactococcus lactis, Thalassobius gelatinovorus, Streptomyces achromogenes, Moraxella sp., Citrobacter freundii, Haemophilus influenzae]
Names used: AgeI [Thalassobius gelatinovorus]; AvaII [Trichormus variabilis]; BssSI [Geobacillus stearothermophilus]; CfrBI [Citrobacter freundii]; CstMI [Corynebacterium striatum]; CviAI [Caryophanon latum]; HgiEI [Herpetosiphon aurantiacus]; HhaII [Haemophilus parahaemolyticus]; HinfI [Haemophilus influenzae]; Hpy8I []; Hpy99II [Helicobacter pylori]; Hpy99IV [Helicobacter pylori]; Hpy99VIIIP [Helicobacter pylori]; LlaDI [Lactococcus lactis]; McaTI [Methylococcus capsulatus]; MjaIV [Methanocaldococcus jannaschii]; MjaV [Methanocaldococcus jannaschii]; MseI [Micrococcus sp.]; MspA1I [Moraxella sp.]; NmeDIP [Neisseria meningitidis]; NspV [Nostoc sp.]; PhoI [Pyrococcus horikoshii]; REase [Thermus aquaticus, Sulfolobus acidocaldarius, Helicobacter pylori, Methylococcus capsulatus, Trichormus variabilis, Pyrococcus horikoshii, Caryophanon latum, Staphylococcus hominis, Corynebacterium striatum, Herpetosiphon aurantiacus, Xanthomonas vasicola, Staphylococcus aureus, Nostoc sp., Micrococcus sp., Sphaerotilus natans, Methanocaldococcus jannaschii, Haemophilus parahaemolyticus, Thermus filiformis, Sporosarcina sp., Geobacillus stearothermophilus, Neisseria meningitidis, Cereibacter sphaeroides, Serratia marcescens, Lactococcus lactis, Thalassobius gelatinovorus, Streptomyces achromogenes, Moraxella sp., Citrobacter freundii, Haemophilus influenzae]; RsaI [Cereibacter sphaeroides]; SacI [Streptomyces achromogenes]; sau96I [Staphylococcus aureus]; Sho27844P [Staphylococcus hominis]; SmaI [Serratia marcescens]; SnaBI [Sphaerotilus natans]; Sse9I [Sporosarcina sp.]; SuaI [Sulfolobus acidocaldarius]; TaqII [Thermus aquaticus]; TfiI [Thermus filiformis]; type II restriction enzyme [Thermus aquaticus, Sulfolobus acidocaldarius, Helicobacter pylori, Methylococcus capsulatus, Trichormus variabilis, Pyrococcus horikoshii, Caryophanon latum, Staphylococcus hominis, Corynebacterium striatum, Herpetosiphon aurantiacus, Xanthomonas vasicola, Staphylococcus aureus, Nostoc sp., Micrococcus sp., Sphaerotilus natans, Methanocaldococcus jannaschii, Haemophilus parahaemolyticus, Thermus filiformis, Sporosarcina sp., Geobacillus stearothermophilus, Neisseria meningitidis, Cereibacter sphaeroides, Serratia marcescens, Lactococcus lactis, Thalassobius gelatinovorus, Streptomyces achromogenes, Moraxella sp., Citrobacter freundii, Haemophilus influenzae]; XhoI [Xanthomonas vasicola]

Morgan, R.D.; Bhatia, T.K.; Lovasco, L.; Davis, T.B. MmeI: a minimal Type II restriction-modification system that only modifies one DNA strand for host protection (2008), Nucleic Acids Res., 36, 6558-6570.
Organisms: Methylophilus methylotrophus
Protein: mmeIRM (B2MU09)
Substrates and products: DNA + H2O -> double-stranded DNA fragments with terminal 5'-phosphates (MmeI cuts DNA two turns of the helix away from its asymmetric recognition sequence, 5'-TCCRACN20/N18-3', MmeI modifies only the adenine in the top strand, 5'-TCCRAC-3', MmeI endonuclease activity is blocked by this top strand adenine methylation and is unaffected by methylation of the adenine in the complementary strand, 5'-GTYGGA-3', MmeI methylates its recognition site following DNA cleavage); the head-to-head configuration substrate, pUC19HH1, is digested both as closed circular DNA and linear DNA
Metals and ions: Mg2+ (MmeI endonuclease activity requires magnesium ions)
Activators (+): S-adenosyl-L-methionine (MmeI endonuclease activity requires S-adenosyl-L-methionine)
Inhibitors (-): MmeI endonuclease is sensitive only to top strand methylation
Molecular weight: 105100 Da (calculated from amino acid sequence)
Cloning: expressed in Escherichia coli strain ER2683
Purification: heparin column chromatography, Source Q column chromatography, Source S column chromatography, Superdex 75 gel filtration, and ceramic HTP column chromatography
Names used: MmeI; type II restriction enzyme

Humbert, O.; Salama, N.R. The Helicobacter pylori HpyAXII restriction-modification system limits exogenous DNA uptake by targeting GTAC sites but shows asymmetric conservation of the DNA methyltransferase and restriction endonuclease components (2008), Nucleic Acids Res., 36, 6893-6906.
Organisms: Helicobacter pylori
Protein: hpyAXIIR (B6ED46) (fragment)
Substrates and products: DNA + H2O -> double-stranded DNA fragments with terminal 5'-phosphates (HpyAXII effectively restricts both unmethylated plasmid and chromosomal DNA during natural transformation, the enzyme targets the tetramer 5'-GTAC-3')
Cloning: expressed in Escherichia coli strains ER2925(DE3) and BL21(DE3)
Names used: HpyAXII; type II restriction endonuclease

Mruk, I.; Blumenthal, R.M. Tuning the relative affinities for activating and repressing operators of a temporally regulated restriction-modification system (2009), Nucleic Acids Res., 37, 983-998.
Organisms: Proteus hauseri
Protein: pvuIIR (P23657)
Substrates and products: DNA + H2O -> double-stranded DNA fragments with terminal 5'-phosphates
Cloning: expressed in Escherichia coli strain K-12
Names used: PvuII; type II REase; type II restriction endonuclease

Demeter, Z.; Palade, E.A.; Soos, T.; Farsang, A.; Jakab, C.; Rusvai, M. Misleading results of the MboII-based identification of type 2a canine parvovirus strains from Hungary reacting as type 2c strains (2010), Virus Genes, 41, 37-42.
Organisms: Moraxella bovis
Protein: isoform MboII
Application: analysis (genetic analysis of 24 Hungarian canine parvovirus strains collected from 2004 to 2008 revealed that all of them are type 2a strains. Due to a seemingly constant point mutation present in most of the Hungarian canine parvovirus 2a strains, a previously described MboII-based rapid identification of CPV2c strains unfortunately cannot be reliably used any more)
Names used: MboII

Advani, S.; Mishra, P.; Dubey, S.; Thakur, S. Categoric prediction of metal ion mechanisms in the active sites of 17 select type II restriction endonucleases (2010), Biochem. Biophys. Res. Commun., 402, 177-179.
Organisms: Escherichia coli
Metals and ions: the positioning and role of metal ions in DNA recognition sites might reflect important properties of protein-DNA interaction. Detection of 5 different metal ion mechanisms, overview
Function: comparison of the interatomic distances between metal ions and proposed key catalytic residues in the binding sites of seventeen type II restriction endonucleases, data taken from crystal structures
Names used: type II restriction endonuclease

Marshall, J.J.; Halford, S.E. The type IIB restriction endonucleases (2010), Biochem. Soc. Trans., 38, 410-416.
Organisms: Acinetobacter lwoffii, Bacillus pumilus, Campylobacter jejuni, Citrobacter sp., Citrobacter sp. 2144, Geobacillus stearothermophilus, Haemophilus aegyptius, Lysinibacillus sphaericus, Neisseria meningitidis, Pseudomonas putida, Weizmannia coagulans
Natural substrates and products: the enzyme has the recognition sequence (10/12) CGAN6TGC (12/10), of which it needs 2 on the substrate to be active. It excises 32 bp, and requires S-adenosyl-L-methionine [Weizmannia coagulans]; the enzyme has the recognition sequence (10/12) GCAN6TGC (12/10), of which it needs 2 on the substrate to be active. It excises 32 bp, and requires S-adenosyl-L-methionine [Acinetobacter lwoffii]; the enzyme has the recognition sequence (10/15) ACN4GTAYC (12/7), of which it needs 2 on the substrate to be active. It excises 28 bp, and requires S-adenosyl-L-methionine [Lysinibacillus sphaericus]; the enzyme has the recognition sequence (11/13) CAAN5GTGG (12/10), of which it needs 2 on the substrate to be active. It excises 33 bp, and requires S-adenosyl-L-methionine [Citrobacter sp., Citrobacter sp. 2144]; the enzyme has the recognition sequence (12/7) RCCGGY (7/12), of which it needs 2 on the substrate to be active. It excises 20 bp, and does not require S-adenosyl-L-methionine [Neisseria meningitidis]; the enzyme has the recognition sequence (7/12) GAACN6CTC (13/8), of which it needs 2 on the substrate to be active. It excises 28 bp, and does not require S-adenosyl-L-methionine [Pseudomonas putida]; the enzyme has the recognition sequence (7/12) GAACN6TCC (12/7), of which it needs 2 on the substrate to be active. It excises 27 bp, and does not require S-adenosyl-L-methionine [Acinetobacter lwoffii]; the enzyme has the recognition sequence (7/13) GAYN5RTC (14/9). It excises 27 bp, and does not require S-adenosyl-L-methionine [Haemophilus aegyptius]; the enzyme has the recognition sequence (8/13) GAGN5CTC (13/8), of which it needs 1 on the substrate to be active. It excises 27 bp, and requires S-adenosyl-L-methionine [Bacillus pumilus]; the enzyme has the recognition sequence (8/14) CCAN6GT (15/9): It excises 28 bp, and requires S-adenosyl-L-methionine [Campylobacter jejuni]; the enzyme has the recognition sequence (9/12) ACN5CTCC (10/7), of which it needs 2 on the substrate to be active. It excises 27 bp, and requires S-adenosyl-L-methionine [Geobacillus stearothermophilus]
Activators (+): S-adenosyl-L-methionine (required) [Geobacillus stearothermophilus, Lysinibacillus sphaericus, Weizmannia coagulans, Bacillus pumilus, Citrobacter sp., Acinetobacter lwoffii, Campylobacter jejuni]
Function: evolution (the fact that these enzymes cut DNA at specific locations mark them as type II systems, as opposed to the type I enzymes that cut DNA randomly, but in terms of gene organization and protein assembly, most type IIB restriction-modification systems have more in common with type I than with other type II systems) [Geobacillus stearothermophilus, Lysinibacillus sphaericus, Pseudomonas putida, Neisseria meningitidis, Weizmannia coagulans, Bacillus pumilus, Citrobacter sp., Haemophilus aegyptius, Acinetobacter lwoffii, Campylobacter jejuni]; reaction mode of type IIB enzyme in one or two polypeptide systems, overview [Geobacillus stearothermophilus, Lysinibacillus sphaericus, Pseudomonas putida, Neisseria meningitidis, Weizmannia coagulans, Bacillus pumilus, Citrobacter sp., Haemophilus aegyptius, Acinetobacter lwoffii, Campylobacter jejuni]; physiological function (the endonucleases from the type IIB restriction-modification systems differ from all other restriction enzymes. The type IIB enzymes cleave both DNA strands at specified locations distant from their recognition sequences, like Type IIS nucleases, but they are unique in that they do so on both sides of the site, to liberate the site from the remainder of the DNA on a short duplex) [Geobacillus stearothermophilus, Lysinibacillus sphaericus, Pseudomonas putida, Neisseria meningitidis, Weizmannia coagulans, Bacillus pumilus, Citrobacter sp., Haemophilus aegyptius, Acinetobacter lwoffii, Campylobacter jejuni]
Subunits: dimer [Lysinibacillus sphaericus]; heterodimer [Weizmannia coagulans, Bacillus pumilus]; monomer [Pseudomonas putida, Haemophilus aegyptius, Acinetobacter lwoffii, Campylobacter jejuni]; consists of two different polypeptide chains R and M [Neisseria meningitidis]
Application: analysis (type II REases are widely used as tools for the dissection, analysis and reconstruction of DNA) [Geobacillus stearothermophilus, Lysinibacillus sphaericus, Pseudomonas putida, Neisseria meningitidis, Weizmannia coagulans, Bacillus pumilus, Citrobacter sp., Haemophilus aegyptius, Acinetobacter lwoffii, Campylobacter jejuni]; molecular biology (type II REases are widely used as tools for the dissection, analysis and reconstruction of DNA) [Geobacillus stearothermophilus, Lysinibacillus sphaericus, Pseudomonas putida, Neisseria meningitidis, Weizmannia coagulans, Bacillus pumilus, Citrobacter sp., Haemophilus aegyptius, Acinetobacter lwoffii, Campylobacter jejuni]
Names used: AlfI [Acinetobacter lwoffii]; AloI [Acinetobacter lwoffii]; BaeI [Lysinibacillus sphaericus]; BcgI [Weizmannia coagulans]; BplI [Bacillus pumilus]; BsaXI [Geobacillus stearothermophilus]; CjeI [Campylobacter jejuni]; CspCI [Citrobacter sp.]; HaeVI [Haemophilus aegyptius]; NmeDI [Neisseria meningitidis]; PPII [Pseudomonas putida]; type II REase [Geobacillus stearothermophilus, Lysinibacillus sphaericus, Pseudomonas putida, Neisseria meningitidis, Weizmannia coagulans, Bacillus pumilus, Citrobacter sp., Haemophilus aegyptius, Acinetobacter lwoffii, Campylobacter jejuni]; type IIB restriction endonuclease [Geobacillus stearothermophilus, Lysinibacillus sphaericus, Pseudomonas putida, Neisseria meningitidis, Weizmannia coagulans, Bacillus pumilus, Citrobacter sp., Haemophilus aegyptius, Acinetobacter lwoffii, Campylobacter jejuni]